Automatic matches of the figure's words to Homo sapiens gene names (unchecked): IL6, SMAD2, SMAD3, STAT3, CTNNB1, FOS, JUN, MMP1

Caption: JNK enhances fibrosis via crosstalk with TGFβ, PDGF, STAT3, and WNT signaling pathways. JNK acts downstream of TGFβ, PDGF, and Wnt signaling pathways to regulate expression of profibrotic genes. In addition, JNK enhances TGFβ secretion, and crosstalk with STAT3 to further enhance pro-fibrosis. The dashed lines show the canonical STAT3 and WNT signaling pathways which are not discussed in the review.
Paper: The JNK Signaling Pathway in Inflammatory Skin Disorders and Cancer . Manel B. Hammouda, et al. Cells. 2020 Apr;9(4):857. PMC7226813, F4
Pathway figure: JNK enhances fibrosis via crosstalk with TGFB, PDGF, STAT3, and WNT signaling pathways
